microRNA: mmu-miR-3961
Species: Mus musculus
Database: miRTarBase
Content: experimentally tested microRNA to target interactions; genes are those of the organism named

Weak evidence from HITS-CLIP, PMID 21258322 (30):
Akr1d1, Chrna1, Dclre1b, Drgx, Fam81a, Fsd1l, Ggps1, Gm5113, Gon7, Mcmdc2, N4bp2l2, Nufip1, Pigv, Prpf31, Prrc1, Rmi2, Rtkn2, Sgo2a, Sh3pxd2a, Shisa6, Slc12a8, Slc25a27, Sumf2, Tmem151a, Tmem278,
Xpo7, Zfp1, Zfp287, Zfp790, Zfp941

Weak evidence from HITS-CLIP, PMID 23597149 (1):
- Paxip1 (PAX interacting (with transcription-activation domain) protein 1)

Weak evidence from HITS-CLIP, PMID 25083871 (1):
- Nid1 (nidogen 1)
